PIP5KL1 (Homo sapiens): relations recorded in HumanCyc
These relations were computed from reaction records, so a cited paper may support only one of the underlying steps.

PIP5KL1 catalyses a step that follows the step catalysed by TPTE2.